Curated chemical-gene interactions, Comparative Toxicogenomics Database (part 1 of 2)
Organism: Mus musculus

The compound results in increased expression of mRNA:
- Ccl2, Ccl3, Il1a, Il1rn, Mmp2, Mmp3, Mmp9, Timp1 (PMID 14507659)
- Egr1, Egr2, Egr3 (PMID 17312158)
- Il6, Nfkbia, Rela (PMID 17996413)
- Gclc, Slc7a11 (PMID 17200146)
- Marco, Msr1 (PMID 10223745)
- Oprm1, Pdyn (PMID 15979727)
- Ptges, Ptgs2 (PMID 15708354)
- Socs1, Socs3 (PMID 15188379)
- Cd44 (PMID 11361220)
- Cxcl1 (PMID 9973430)
- Fabp4 (PMID 15705927)
- Hamp (PMID 18664788)
- Ifng (PMID 12845637)
- Il10 (PMID 11301049)
- Il1b (PMID 15711975)
- Il2 (PMID 17458858)
- Nos2 (PMID 10964977)
- Pcsk9 (PMID 18638454)
- Pde2a (PMID 24758774)
- Penk (PMID 11985352)
- Plscr1 (PMID 17590392)
- Ptx3 (PMID 14726497)
- Spp1 (PMID 14742262)
- Tnf (PMID 10720640)

The compound results in increased expression of protein:
- Bax, Fasl, Tgfb1, Vegfa (PMID 17724436)
- Tlr3, Tlr4, Tlr9 (PMID 17321468)
- Ccl2, Ifng (PMID 12845637)
- Ccl3, Cxcl2 (PMID 11290801)
- Cd40, Cd86 (PMID 15618177)
- Icam1, Selp (PMID 15241586)
- Il12b, Il2 (PMID 15845454)
- Nos2, Tnf (PMID 11134894)
- C3 (PMID 17916747)
- mt-Co2 (PMID 30481570)
- Fabp4 (PMID 15705927)
- Hmox1 (PMID 11454666)
- Il10 (PMID 11301049)
- Il17a (PMID 19114665)
- Il1b (PMID 11985352)
- Il6 (PMID 17312158)
- Mmp9 (PMID 17826846)
- Pde2a (PMID 24758774)
- Plscr1 (PMID 17590392)
- Ptgs2 (PMID 12628480)
- Socs3 (PMID 16646036)
- Tlr2 (PMID 10823826)

The compound results in decreased expression of mRNA:
- Nr1h2, Nr1h3, Pparg, Rxra, Rxrb, Thra, Thrb (PMID 16847310)
- Acadm, Esrra, Ppargc1a (PMID 16061943)
- Apom (PMID 18054359)
- Lpin1 (PMID 18940942)
- Oprk1 (PMID 15979727)
- Tlr2 (PMID 14726497)

The compound results in increased activity of protein:
- Cybb, Nox1 (PMID 19005069)
- Mapk1, Mapk3 (PMID 17458858)
- Nos2, Ptgs2 (PMID 12604694)
- C3 (PMID 9892684)
- Casp3 (PMID 17200146)
- Mmp9 (PMID 11839551)
- Mpo (PMID 12879239)
- Pla2g7 (PMID 10409262)

The compound results in increased secretion of protein:
- Ifng, Il12b, Il4, Il6 (PMID 15618177)
- Ccl2, Ccl7 (PMID 19641140)
- Il10 (PMID 16313356)
- Mmp9 (PMID 17826846)
- Tac1 (PMID 15131310)
- Tnf (PMID 12628480)

The compound results in increased phosphorylation of protein:
- Mapk1, Mapk3, Pla2g4a (PMID 10874129)
- Nfkbia (PMID 12628480)

The compound affects the localization of protein:
- Cyba (PMID 19005069)
- Pla2g5 (PMID 16407308)
- Rela (PMID 12628480)

The compound results in increased degradation of protein:
- Nfkbib, Nfkbie (PMID 18694995)
- Nfkbia (PMID 12628480)

The compound results in decreased expression of protein:
- Bcl2 (PMID 17724436)

The compound results in increased expression of mRNA alternative form:
- Cd44 (PMID 11361220)

The compound affects the expression of mRNA:
- Elane (PMID 19088179)

The compound affects the activity of protein:
- Ifng (PMID 17257219)

The compound results in increased expression of:
- Ppara (PMID 21323892)

The compound analog results in increased expression of protein:
- Tnf (PMID 16114511)

Interactions in context:
- ALOX5 protein affects the reaction [the compound results in increased expression of ICAM1 protein] (PMID 15241586)
- ALOX5 protein affects the reaction [the compound results in increased expression of SELP protein] (PMID 15241586)
- ANXA1 gene mutant form results in decreased export of the compound (PMID 16633358)
- ANXA1 gene mutant form results in decreased uptake of the compound (PMID 16633358)
- ANXA1 protein affects the reaction [the compound affects the secretion of TNF protein] (PMID 16633358)
- ANXA1 protein affects the susceptibility to the compound (PMID 12475898)
- ANXA1 protein results in increased uptake of the compound (PMID 12475898)
- ASIC3 protein affects the susceptibility to the compound (PMID 17553498)
- TNFRSF1A gene mutant form inhibits the reaction [the compound results in increased expression of BAX protein] (PMID 17724436)
- TNFRSF1A gene mutant form inhibits the reaction [the compound results in decreased expression of BCL2 protein] (PMID 17724436)
- CD55 protein affects the reaction [the compound results in increased activity of C3 protein] (PMID 9892684)
- CFB gene mutant form inhibits the reaction [the compound results in increased expression of C3 protein] (PMID 17916747)
- SLC7A11 gene mutant form inhibits the reaction [the compound results in increased activity of CASP3 protein] (PMID 17200146)
- CCL2 gene affects the susceptibility to the compound (PMID 19641140)
- CCR2 protein affects the reaction [the compound results in increased expression of CCL2 protein] (PMID 12845637)
- fluridone inhibits the reaction [the compound results in increased expression of CCL2 protein] (PMID 24211328)
- CCR2 protein affects the reaction [the compound results in increased expression of IFNG mRNA] (PMID 12845637)
- CCR2 protein affects the reaction [the compound results in increased expression of IFNG protein] (PMID 12845637)
- CLEC7A protein affects the reaction [the compound results in increased expression of EGR1 mRNA] (PMID 17312158)
- CLEC7A protein affects the reaction [the compound results in increased expression of EGR2 mRNA] (PMID 17312158)
- CLEC7A protein affects the reaction [the compound results in increased expression of EGR3 mRNA] (PMID 17312158)
- CLEC7A protein alternative form binds to the compound (PMID 16622020)
- [CLEC7A protein alternative form binds to the compound] which results in increased expression of TNF protein (PMID 16622020)
- CLEC7A protein binds to the compound (PMID 12244185, 16622020)
- [CLEC7A protein binds to the compound] which results in increased expression of IL10 protein (PMID 15845454)
- [CLEC7A protein binds to the compound] which results in increased expression of IL2 protein (PMID 15845454)
- [CLEC7A protein binds to the compound] which results in increased expression of SYK protein modified form (PMID 15845454)
- CLEC7A protein promotes the reaction [the compound results in increased activity of MAPK1 protein] (PMID 17458858)
- CLEC7A protein promotes the reaction [the compound results in increased activity of MAPK3 protein] (PMID 17458858)
- glucan phosphate inhibits the reaction [[CLEC7A protein binds to the compound] which results in increased expression of IL10 protein] (PMID 15845454)
- glucan phosphate inhibits the reaction [[CLEC7A protein binds to the compound] which results in increased expression of IL2 protein] (PMID 15845454)
- PTX3 protein promotes the reaction [the compound results in increased expression of CLEC7A mRNA] (PMID 14726497)
- [caffeic acid co-treated with the compound] results in increased expression of COX2 protein (PMID 30481570)
- caffeic acid inhibits the reaction [the compound results in increased expression of COX2 protein] (PMID 30481570)
- [Catechin co-treated with the compound] results in decreased expression of COX2 protein (PMID 30481570)
- Catechin promotes the reaction [the compound results in increased expression of COX2 protein] (PMID 30481570)
- [Chlorogenic Acid co-treated with the compound] results in decreased expression of COX2 protein (PMID 30481570)
- Chlorogenic Acid inhibits the reaction [the compound results in increased expression of COX2 protein] (PMID 30481570)
- [Plant Extracts co-treated with the compound] results in decreased expression of COX2 protein (PMID 30481570)
- Plant Extracts inhibits the reaction [the compound results in increased expression of COX2 protein] (PMID 30481570)
- DUSP1 inhibits the reaction [[Lipopolysaccharides co-treated with the compound] results in decreased expression of CXCL1 protein] (PMID 16880258)
- [Lipopolysaccharides co-treated with the compound] results in decreased expression of CXCL1 protein (PMID 16880258)
- NCF1 protein affects the reaction [the compound affects the expression of CXCL2 mRNA] (PMID 14507659)
- [the compound co-treated with IFNG protein] results in increased expression of CXCL9 mRNA (PMID 15154616)
- CYBB protein affects the susceptibility to the compound (PMID 14507659)
- CYSLTR1 protein affects the susceptibility to the compound (PMID 11932261)
- DUSP1 inhibits the reaction [[Lipopolysaccharides co-treated with the compound] results in decreased expression of TNF protein] (PMID 16880258)
- Cyclosporine inhibits the reaction [the compound results in increased expression of EGR2 mRNA] (PMID 17312158)
- VIVIT peptide inhibits the reaction [the compound results in increased expression of EGR2 mRNA] (PMID 17312158)
- Cyclosporine inhibits the reaction [the compound results in increased expression of EGR3 mRNA] (PMID 17312158)
- VIVIT peptide inhibits the reaction [the compound results in increased expression of EGR3 mRNA] (PMID 17312158)
- MMP9 protein affects the reaction [the compound affects the activity of ELANE protein] (PMID 19088179)
- MMP9 protein affects the reaction [the compound affects the expression of ELANE mRNA] (PMID 19088179)
- the compound affects the expression of and affects the activity of ELANE protein (PMID 19088179)
- EPO protein inhibits the reaction [the compound results in increased expression of HAMP mRNA] (PMID 18664788)
- TNFRSF1A gene mutant form inhibits the reaction [the compound results in increased expression of FASL protein] (PMID 17724436)
- the compound promotes the reaction [Bee Venoms results in increased expression of FOS protein] (PMID 16621078)
- GLRA3 results in increased susceptibility to the compound (PMID 15131310)
- Dexamethasone inhibits the reaction [the compound results in increased expression of HMOX1 protein] (PMID 11454666)
- Indomethacin inhibits the reaction [the compound results in increased expression of HMOX1 protein] (PMID 11454666)
- Leukotriene B4 inhibits the reaction [the compound results in increased expression of HMOX1 protein] (PMID 11454666)
- Leukotriene C4 inhibits the reaction [the compound results in increased expression of HMOX1 protein] (PMID 11454666)
- N-(2-cyclohexyloxy-4-nitrophenyl)methanesulfonamide inhibits the reaction [the compound results in increased expression of HMOX1 protein] (PMID 11454666)
- N-((3-(aminomethyl)phenyl)methyl)ethanimidamide inhibits the reaction [the compound results in increased expression of HMOX1 protein] (PMID 11454666)
- ZM 230487 inhibits the reaction [the compound results in increased expression of HMOX1 protein] (PMID 11454666)
- [Lipopolysaccharides co-treated with the compound] results in increased expression of IFNG mRNA (PMID 15213630)
- TLR2 protein promotes the reaction [the compound affects the activity of IFNG protein] (PMID 17257219)
- NOS2 protein affects the reaction [the compound inhibits the reaction [IGF1 protein results in increased metabolism of Proteoglycans]] (PMID 16646036)
- the compound inhibits the reaction [IGF1 protein results in increased metabolism of Proteoglycans] (PMID 16646036)
- 2-(2-amino-3-methoxyphenyl)-4H-1-benzopyran-4-one inhibits the reaction [the compound results in increased expression of IL10 protein] (PMID 17458858)
- Bucladesine promotes the reaction [the compound results in increased expression of IL10 protein] (PMID 11301049)
- carboprostacyclin promotes the reaction [the compound results in increased expression of IL10 protein] (PMID 11301049)
- Citrinin inhibits the reaction [the compound results in increased expression of IL10 mRNA] (PMID 22771370)
- Citrinin inhibits the reaction [the compound results in increased expression of IL10 protein] (PMID 22771370)
- Cyclosporine inhibits the reaction [the compound results in increased expression of IL10 protein] (PMID 17312158)
- Dactinomycin inhibits the reaction [the compound results in increased expression of IL10 mRNA] (PMID 17458858)
- Dinoprostone promotes the reaction [the compound results in increased expression of IL10 mRNA] (PMID 11301049)
- Dinoprostone promotes the reaction [the compound results in increased expression of IL10 protein] (PMID 11301049)
- glucan phosphate inhibits the reaction [the compound results in increased expression of IL10 protein] (PMID 15845454)
- IL10 gene mutant form promotes the reaction [the compound results in increased activity of MPO protein] (PMID 18160304)
- IL10 gene mutant form promotes the reaction [the compound results in increased expression of IL1B protein] (PMID 18160304)
- IL10 gene mutant form promotes the reaction [the compound results in increased expression of TNF protein] (PMID 18160304)
- IL10 protein inhibits the reaction [the compound results in increased expression of TNF protein] (PMID 11301049)
- Indomethacin inhibits the reaction [the compound results in increased expression of IL10 protein] (PMID 11301049)
- [Lipopolysaccharides co-treated with the compound] results in increased expression of IL10 mRNA (PMID 15213630)
- MK-886 inhibits the reaction [the compound results in increased secretion of IL10 protein] (PMID 16313356)
- MYD88 gene mutant form inhibits the reaction [the compound results in increased expression of IL10 protein] (PMID 17238832)
- ONO-AE1-329 promotes the reaction [the compound results in increased expression of IL10 mRNA] (PMID 11301049)
- ONO-AE1-329 promotes the reaction [the compound results in increased expression of IL10 protein] (PMID 11301049)
- Pentoxifylline promotes the reaction [the compound results in increased expression of IL10 protein] (PMID 11301049)
- PTGER4 protein affects the reaction [ONO-AE1-329 promotes the reaction [the compound results in increased expression of IL10 mRNA]] (PMID 11301049)
- PTGER4 protein affects the reaction [ONO-AE1-329 promotes the reaction [the compound results in increased expression of IL10 protein]] (PMID 11301049)
- PTGIR protein affects the reaction [carboprostacyclin affects the reaction [the compound results in increased expression of IL10 mRNA]] (PMID 11301049)
- PTGIR protein affects the reaction [carboprostacyclin promotes the reaction [the compound results in increased expression of IL10 protein]] (PMID 11301049)
- SYK gene mutant form inhibits the reaction [the compound results in increased expression of IL10 protein] (PMID 15845454)
- TLR2 protein promotes the reaction [the compound results in increased expression of IL10 protein] (PMID 17312158)
- U 0126 inhibits the reaction [the compound results in increased expression of IL10 mRNA] (PMID 17458858)
- U 0126 inhibits the reaction [the compound results in increased expression of IL10 protein] (PMID 17458858)
- U 75302 inhibits the reaction [the compound results in increased secretion of IL10 protein] (PMID 16313356)
- VIVIT peptide inhibits the reaction [the compound results in increased expression of IL10 protein] (PMID 17312158)
- the compound results in increased expression of and results in increased secretion of IL10 protein (PMID 17238832)
- Cyclosporine inhibits the reaction [the compound results in increased expression of [IL12A protein binds to IL12B protein]] (PMID 17312158)
- IRF1 protein affects the reaction [the compound affects the expression of [IL12A protein binds to IL12B protein]] (PMID 10415056)
- IRF2 protein affects the reaction [the compound affects the expression of [IL12A protein binds to IL12B protein]] (PMID 10415056)
- TLR2 protein promotes the reaction [the compound results in increased expression of [IL12A protein binds to IL12B protein]] (PMID 17312158)
- VIVIT peptide inhibits the reaction [the compound results in increased expression of [IL12A protein binds to IL12B protein]] (PMID 17312158)
- the compound results in increased expression of [IL12A protein binds to IL12B protein] (PMID 17312158)
- glucan phosphate inhibits the reaction [the compound results in increased expression of IL12B protein] (PMID 15845454)
- IRF1 protein affects the reaction [the compound affects the expression of IL12B protein] (PMID 10415056)
- [Lipopolysaccharides co-treated with the compound] results in increased expression of IL12B mRNA (PMID 15213630)
- MYD88 gene mutant form inhibits the reaction [the compound results in increased expression of IL12B protein] (PMID 15845454)
- U 75302 promotes the reaction [the compound results in increased secretion of IL12B protein] (PMID 16313356)
- Citrinin inhibits the reaction [the compound results in increased expression of IL1B mRNA] (PMID 22771370)
- Dexamethasone inhibits the reaction [the compound results in increased expression of IL1B mRNA] (PMID 18710581)
- Dexamethasone inhibits the reaction [the compound results in increased expression of IL1B protein] (PMID 12628480)
- diarctigenin inhibits the reaction [the compound results in increased expression of IL1B mRNA] (PMID 18694995)
- diarctigenin inhibits the reaction [the compound results in increased expression of IL1B protein] (PMID 18694995)
- Drugs, Chinese Herbal inhibits the reaction [the compound results in increased expression of IL1B mRNA] (PMID 17996413)
- Drugs, Chinese Herbal inhibits the reaction [the compound results in increased expression of IL1B protein] (PMID 17996413)
- [Lipopolysaccharides co-treated with the compound] results in increased expression of IL1B mRNA (PMID 15213630)
- petrosaspongiolide m inhibits the reaction [the compound results in increased expression of IL1B protein] (PMID 12628480)
- pyrrolidine dithiocarbamic acid inhibits the reaction [the compound results in increased expression of IL1B protein] (PMID 12879239)
- TNFRSF1A gene mutant form inhibits the reaction [the compound results in increased expression of IL1B protein] (PMID 17724436)
- the compound promotes the reaction [deoxynivalenol results in increased expression of IL1B mRNA] (PMID 16687389)
- NCF1 protein affects the reaction [the compound results in increased expression of IL1RN mRNA] (PMID 14507659)
- 2-(2-amino-3-methoxyphenyl)-4H-1-benzopyran-4-one inhibits the reaction [the compound results in increased expression of IL2 protein] (PMID 17458858)
- 5-((3,5,5,8,8-pentamethyl-5,6,7,8-tetrahydro-2-naphthalenyl)methyl)-N-(2,4,6-trimethoxyphenyl)-2-furamide inhibits the reaction [the compound results in increased expression of IL2 mRNA] (PMID 17458858)
- Cyclosporine inhibits the reaction [the compound results in increased expression of IL2 protein] (PMID 17312158)
- glucan phosphate inhibits the reaction [the compound results in increased expression of IL2 protein] (PMID 15845454)
- MYD88 gene mutant form inhibits the reaction [the compound results in increased expression of IL2 protein] (PMID 15845454)
- SYK gene mutant form inhibits the reaction [the compound results in increased expression of IL2 protein] (PMID 15845454)
- TLR2 protein promotes the reaction [the compound results in increased expression of IL2 protein] (PMID 17312158)
- U 0126 inhibits the reaction [the compound results in increased expression of IL2 mRNA] (PMID 17458858)
- U 0126 inhibits the reaction [the compound results in increased expression of IL2 protein] (PMID 17458858)
- VIVIT peptide inhibits the reaction [the compound results in increased expression of IL2 protein] (PMID 17312158)
- diarctigenin inhibits the reaction [the compound results in increased expression of IL6 mRNA] (PMID 18694995)
- diarctigenin inhibits the reaction [the compound results in increased expression of IL6 protein] (PMID 18694995)
- Drugs, Chinese Herbal inhibits the reaction [the compound results in increased expression of IL6 mRNA] (PMID 17996413)
- Drugs, Chinese Herbal inhibits the reaction [the compound results in increased expression of IL6 protein] (PMID 17996413)
- IL6 protein affects the reaction [the compound results in increased phosphorylation of and results in increased activity of STAT1 protein] (PMID 15188379)

Compound: Zymosan (MeSH D015054)
